Organism: Phenylobacterium zucineum HLK1
Source: RegPrecise 3
Regulator type: Transcription factor
Regulation mode: repressor
Size: 2 genes in 2 operons
Method: comparative genomics reconstruction; positions are relative to the first gene's start codon

Regulated operons:
Operon znuL
  Site: GTTATGTTATTTCATAACAGTGA at -19 (score 6.2)
  znuL (PHZ_c0823): Zinc-regulated TonB-dependent outer membrane transporter
Operon yciC
  Site: CATGTGTTACTTTATAACATCCC at -75 (score 5.8)
  yciC (PHZ_c3369): Putative zinc chaperone, COG0523 family

Regulon: Zur regulon
Biological process: Zinc homeostasis
Effector: Zinc ion, (Zn2+)
Regulator family: FUR
Regulator locus tag: PHZ_c0822
Regulog: Zur - Caulobacterales
